RPS3AP38 (Homo sapiens): relations recorded in Comparative Toxicogenomics Database

RPS3AP38 is affected by methylparaben [PMID 31745603].